# KEGG_SNARE_INTERACTIONS_IN_VESICULAR_TRANSPORT

Organism: Arabidopsis thaliana
Source: PlantGSEA

SNARE interactions in vesicular transport

NA

Genes (48):
- AT1G16230 (Target SNARE coiled-coil domain protein)
- AT1G29060 (Target SNARE coiled-coil domain protein)
- AT4G14600 (Target SNARE coiled-coil domain protein)
- AT5G39630 (Vesicle transport v-SNARE family protein)
- AT5G52270 (SNARE-like superfamily protein)
- ATBET12 (Target SNARE coiled-coil domain protein)
- AtSec20 (Sec20 family protein)
- ATSYP24 (syntaxin)
- ATYKT62 (Synaptobrevin family protein)
- BS14A (BET1P/SFT1P-like protein 14A)
- GOS11 (golgi snare 11)
- GOS12 (golgi snare 12)
- MEMB11 (membrin 11)
- MEMB12 (membrin 12)
- SEC22 (Synaptobrevin family protein)
- SGR4 (Vesicle transport v-SNARE family protein)
- SNAP29 (synaptosomal-associated protein SNAP25-like 29)
- SNAP30 (soluble N-ethylmaleimide-sensitive factor adaptor protein 30)
- SNAP33 (soluble N-ethylmaleimide-sensitive factor adaptor protein 33)
- SYP111 (syntaxin of plants 111)
- SYP112 (syntaxin of plants 112)
- SYP121 (syntaxin of plants 121)
- SYP122 (syntaxin of plants 122)
- SYP123 (syntaxin of plants 123)
- SYP124 (syntaxin of plants 124)
- SYP125 (syntaxin of plants 125)
- SYP131 (syntaxin of plants 131)
- SYP21 (syntaxin of plants 21)
- SYP23 (syntaxin of plants 23)
- SYP31 (syntaxin of plants 31)
- SYP32 (syntaxin of plants 32)
- SYP41 (syntaxin of plants 41)
- SYP42 (syntaxin of plants 42)
- SYP43 (syntaxin of plants 43)
- SYP51 (syntaxin of plants 51)
- SYP52 (syntaxin of plants 52)
- SYP71 (syntaxin of plants 71)
- SYP72 (syntaxin of plants 72)
- SYP73 (syntaxin of plants 73)
- SYP81 (syntaxin of plants 81)
- VAM3 (Syntaxin/t-SNARE family protein)
- VAMP711 (vesicle-associated membrane protein 711)
- VAMP712 (vesicle-associated membrane protein 712)
- VAMP713 (vesicle-associated membrane protein 713)
- VAMP714 (vesicle-associated membrane protein 714)
- VTI13 (vesicle transport V-snare 13)
- VTI1B (Vesicle transport v-SNARE family protein)
- YKT61 (SNARE-like superfamily protein)

Authors: Liming Lai and Xijin Ge
Collection: KEGG
